Illustration depicting the therapeutic effects of Antcin K in periodontal disease
Antcin K suppresses proinflammatory cytokines expression via the PI3K, Akt and NF-κB pathways in human gingival fibroblasts: implications for periodontitis treatment. Ya-Hsin Wu, et al. Cell Death Discov. 2026;12(NA). PMC12808328, F8

Antcin K inhibits LPS-induced proinflammatory cytokines production in HGFs. The PI3K, Akt, and NF-κB pathways mediate Antcin K’s inhibitory effects. The in vivo study demonstrated that Antcin K blocks periodontal disease development in a ligature-mediated periodontitis
